Activation and inhibition of the MEK/ERK1/2 signaling pathway in ischemic stroke
Exploring the Neuroprotective Effects of Lithium in Ischemic Stroke: A literature review. Weihua Wang, et al. Int J Med Sci. 2024;21(2). PMC10758146, F2

Activation and inhibition of the MEK/ERK1/2 signaling pathway in ischemic stroke. MEK: mitogen activated protein kinase; ERK1/2: extracellular signal- regulated kinase 1/2; CREB: cAMP -response element binding protein; BBB: blood-brain barrier. PI3K: phosphatidylinositol 3-kinase catalytic subunit type 3; AKT: protein kinase B. Lines with solid arrows represent stimulatory connections; lines with flattened ends represent inhibitory connections. Dashed lines represent pathways with reduced activity

Candidate Homo sapiens genes, from OCR of the figure and alias matching: MAP2K7, MAP2K1, MAP2K2, AKT1, AKT2, AKT3, EPHB2, MAPK1, MAPK3, CREB1, CREB3, CREB5, CREB3L1, CREB3L2, CREB3L3, CREB3L4, CREM, ATF1, ATF2
